Caption: Hippocampal astrocytes exhibit diverse forms of calcium signaling in response to neuronal activity, both in the hippocampus and in connections to and from the hippocampus, to shape behavior. (A) Astrocytic activation in the Schaffer collateral (SC)–CA1 pathway induces LTP through the activation of postsynaptic NMDARs (Adamsky et al., 2018). (B) Sustained glutamatergic activity in the mossy fiber–CA3 pathway elicits broad calcium activity in nearby astrocytes (Haustein et al., 2014). (C) Single synaptic activity in the perforant pathway–dentate gyrus (DG) elicits calcium transients in adjacent astrocytes and potentiates synapses through the astrocytic release of ATP/adenosine (Di Castro et al., 2011). (D) CA1 astrocytic activation promotes functional connectivity between the CA1 region and the anterior cingulate cortex (ACC) to promote long-term contextual and spatial memory (Adamsky et al., 2018; Kol et al., 2020; Refaeli et al., 2024). (E) The activation of CA1 astrocytic calcium signaling promotes the induction of LTP in the direct pathway–CA1 by eliciting D-serine release downstream of nicotinic cholinergic activity, facilitating the formation of episodic memory by modulating neuronal NMDAR activity (Ma et al., 2023). (F) Calcium activity in the CA1 astrocytes can be elicited spontaneously or by the binding of a ligand (often a neurotransmitter or neuromodulator) to an astrocytic receptor, and is modulated by locomotion and sleep/wakefulness (Bindocci et al., 2017; Dani et al., 1992; Doron et al., 2022; Duffy and MacVicar, 1995; Haustein et al., 2014; Ingiosi et al., 2020; Nett et al., 2002; Rupprecht et al., 2024; Sharma and Vijayaraghavan, 2001; Tang et al., 2015; Tsunematsu et al., 2021; Wu et al., 2014)
Paper: Emerging roles of astrocytes in hippocampal circuitry and behavior. Ada Squires, et al. Front Cell Neurosci. 2025 Nov 21;19(NA). PMC12678284, F1
Pathway figure: Hippocampal astrocytes exhibit diverse forms of calcium signaling in response to neuronal activity, both in the hippocampus and in connections to and from the hippocampus, to shape behavior
